Gossypol
Aphis gossypii, Comparative Toxicogenomics Database, MeSH D006072

Gossypol binds to protein:
- GSTS2 (PMID 25512683)
